Pathway: pyridoxal 5'-phosphate salvage
Organism: Photobacterium profundum (strain SS9)

Class: Cofactor metabolism

Sub-pathway: pyridoxal 5'-phosphate from pyridoxal
Step 1 of 1: Pyridoxal kinase PdxY, gene pdxY (PBPRA2534), UniProt Q6LP62, EC 2.7.1.35
  pyridoxal + ATP = pyridoxal 5'-phosphate + ADP + H(+) [RHEA:10224]
  Cofactors: Mg(2+)
  Function: Pyridoxal kinase involved in the salvage pathway of pyridoxal 5'-phosphate (PLP). Catalyzes the phosphorylation of pyridoxal to PLP.
  Evidence for the pathway: by sequence model

Sub-pathway: pyridoxal 5'-phosphate from pyridoxamine 5'-phosphate
Step 1 of 1: Pyridoxine/pyridoxamine 5'-phosphate oxidase, gene pdxH (PBPRB2015), UniProt Q6LFS0, EC 1.4.3.5
  pyridoxamine 5'-phosphate + O2 + H2O = pyridoxal 5'-phosphate + H2O2 + NH4(+) [RHEA:15817]
  pyridoxine 5'-phosphate + O2 = pyridoxal 5'-phosphate + H2O2 [RHEA:15149]
  Cofactors: FMN
  Function: Catalyzes the oxidation of either pyridoxine 5'-phosphate (PNP) or pyridoxamine 5'-phosphate (PMP) into pyridoxal 5'-phosphate (PLP).
  Evidence for the pathway: by sequence model

Sub-pathway: pyridoxal 5'-phosphate from pyridoxine 5'-phosphate
Step 1 of 1: Pyridoxine/pyridoxamine 5'-phosphate oxidase, gene pdxH (PBPRB2015), UniProt Q6LFS0, EC 1.4.3.5
  pyridoxamine 5'-phosphate + O2 + H2O = pyridoxal 5'-phosphate + H2O2 + NH4(+) [RHEA:15817]
  pyridoxine 5'-phosphate + O2 = pyridoxal 5'-phosphate + H2O2 [RHEA:15149]
  Cofactors: FMN
  Evidence for the pathway: by sequence model
